L-phenylalanine degradation in Aspergillus nidulans (strain FGSC A4 / ATCC 38163 / CBS 112.46 / NRRL 194 / M139) (Emericella nidulans)

Class: Amino-acid degradation

Sub-pathway: acetoacetate and fumarate from L-phenylalanine
Step 4 of 6: Homogentisate 1,2-dioxygenase, gene hmgA, UniProt Q00667, EC 1.13.11.5
  homogentisate + O2 = 4-maleylacetoacetate + H(+) [RHEA:15449] PMID:7673153
  Cofactors: Fe cation
Step 5 of 6: Maleylacetoacetate isomerase, gene maiA, UniProt O43123, EC 5.2.1.2
  4-maleylacetoacetate = 4-fumarylacetoacetate [RHEA:14817] PMID:9417084
  Cofactors: glutathione
  Location: Cytoplasm
Step 6 of 6: Fumarylacetoacetase, gene fahA, UniProt Q00770, EC 3.7.1.2
  4-fumarylacetoacetate + H2O = acetoacetate + fumarate + H(+) [RHEA:10244] PMID:7568087
  Cofactors: Ca(2+), Mg(2+)
  Function: Use of phenylalanine and phenylacetate as a carbon source.
